Reaction: eicosan-1-ol (MNXM32770) = 2H-1-benzopyran-2-one, 6-(beta-D-glucopyranosyloxy)-7-hydroxy- (MNXM481876)
Not balanced or not checked.
Compounds:
- eicosan-1-ol (MNXM32770; chebi:75627), C20H42O, charge 0, SMILES CCCCCCCCCCCCCCCCCCCCO
- 2H-1-benzopyran-2-one, 6-(beta-D-glucopyranosyloxy)-7-hydroxy- (MNXM481876; seedM:cpd28899)

The same reaction in each source database:
- ModelSEED: 2H-1-benzopyran-2-one, 6-(beta-D-glucopyranosyloxy)-7-hydroxy- = 1-eicosanol

Names: RXNQT-4196.c

Source identifiers: ModelSEED rxn37833
MetaNetX MNXR182481
